Organism: Homo sapiens
Type: enzyme
EC: 2.7.12.1
Location: Nucleus
General function: Involved in protein kinase activity
Specific function: Phosphorylates serine- and arginine-rich (SR) proteins of the spliceosomal complex may be a constituent of a network of regulatory mechanisms that enable SR proteins to control RNA splicing. Phosphorylates serines, threonines and tyrosines
Domains: Pkinase (PF00069)

## Associated metabolites
Adenosine triphosphate; ADP

## Gene Ontology
Function: protein kinase activity; protein serine/threonine kinase activity; adenyl ribonucleotide binding; binding; catalytic activity; transferase activity; transferase activity, transferring phosphorus-containing groups; kinase activity; nucleoside binding; purine nucleoside binding; adenyl nucleotide binding; atp binding
Process: protein amino acid phosphorylation; phosphorylation; phosphate metabolic process; phosphorus metabolic process; cellular metabolic process; metabolic process

## References
PMID 15489334, PMID 16710414, PMID 18669648, PMID 18691976, PMID 19369195, PMID 14759258, PMID 7990150, PMID 9331372, PMID 8910305

Protein: Dual specificity protein kinase CLK2 (gene CLK2, UniProt P49760, HMDBP01299, locus 1q21); also called CDC-like kinase 2